Organism: Homo sapiens
Source: UniProt location, location

Members (38):
1. ABCA12, ARFGEF3, CPE, DBH, ECE2, EEF1AKMT4-ECE2, ICA1, ITPR1, ITPR2, ITPR3, MAP6, PAM, PTPRN, PTPRN2, RAB11FIP5, RAB26, RPH3AL, SCG3, SCGN, SLC17A9, SLC18A1, SLC18A2, SLC18B1, SLC30A2, SLC30A5, SLC30A8, SNTB2, SORL1, SPRED2, SYT1, SYT10, SYT3, SYT7, SYTL4, TMED10, TMEM184A, TMEM30A, VAMP7

Category: Secretory vesicle membrane